Hps6 (MGI:MGI:2181763)
Organism: Mus musculus
Type: Gene Ontology causal activity model

Annotated activities:
- Hps6 acts causally upstream of or within pigmentation [mutant phenotype: PMID 2379821]
- Hps6 acts causally upstream of or within organelle organization [mutant phenotype: PMID 12548288]
- Hps6 acts causally upstream of or within blood coagulation [mutant phenotype: PMID 6696991]
- Hps6 has protein binding; input Hps5 [physical interaction: PMID 12548288]